Adamantanone degradation pathway (EAWAG Biocatalysis/Biodegradation Database)

Adamantanone Pathway Map
Oxygenated adamantanes such as hydroxylated adamantanone have recently shown to possess promising immunomodulating and other useful properties. Adamantanone is hydroxylated by purified cytochrome P-450CAM, the camphor hydroxylating component of soluble camphor monooxygenase from Pseudomonas putida ATCC 17453. After growth in media with camphor as sole carbon and energy source, washed cells were capable of transforming adamantanone into number of metabolites. Microbial metabolism of adamantanone (tricyclo[3.3.13,7]decan-2-one) is documented by Selifonov (1992). The potential of such organisms in the biotransformation and production of specialty chemicals however has not yet been fully explored. Hydroxylated and non-hydroxylated adamantane lactones, compounds of potential pharmaceutical and synthetic interest, can be easily obtained using the same biocatalyst, cells of the P.putida, in a "one pot synthesis" in essentially quantitative yield.
Biotransformation pathways for adamantanone in P.putida strain PpG1 (ATCC 17453) can be proposed as shown in the pathway map. Two divergent reactions of adamantanone oxidation are apparently provided by enzymes responsible for the initial steps of camphor catabolism: camphor 5-monooxygenase(P-450CAM) and camphor 1,2-monooxygenase, a NADH-dependent two-component cycloalkanone monooxygenase, leading to formation of 5-hydroxyadamantan-2-one and 4-oxahomoadamantan-5-one, respectively. Cytochrome P-450CAM in cell-free experiments has been shown to catalyze the formation of 5-hydroxyadamantan-2-one from adamantanone. However, camphor 1,2-monooxygenase appears to be the first enzyme shown to perform biological Baeyer-Villiger reaction with adamantanone. Further conversion of compounds to hydroxylactone are evidently mediated by camphor 1,2-monooxygenase and camphor 5-monooxygenase both recognizing these adamantane derivatives as substrate analogs of camphor. The hydroxylactone 1-hydroxy-4-oxahomoadamantan-5-one accumulates, although this organism can hydrolyze the camphor lactone.
Organisms known to start this pathway: Pseudomonas putida PpG1 (ATCC 17453).

Reactions in order from the starting compound:
1. Adamantanone (O=C1C2CC3CC(C2)CC1C3) + NADH + H+ + O2 => 5-Hydroxyadamantan-2-one (OC12CC3CC(C1)C(=O)C(C3)C2) + NAD+ + H2O; catalysed by camphor 5-monooxygenase (EC 1.14.15.1); rule bt0241: tertiary Aliphatic to tertiary Alcohol; reference: Selifonov SA. Biochem Biophys Res Commun (1992) 186(3): 1429-36.
2. Adamantanone (O=C1C2CC3CC(C2)CC1C3) + NADH + H+ + O2 => 4-Oxahomoadamantan-5-one (O=C1OC2CC3CC(C2)CC1C3) + NAD+ + H2O; catalysed by 2,5-diketocamphane 1,2-monooxygenase (EC 1.14.13.162); rule bt0071: cyclic Ketone to cyclic Ester; reference: Selifonov SA. Biochem Biophys Res Commun (1992) 186(3): 1429-36.
3. 5-Hydroxyadamantan-2-one (OC12CC3CC(C1)C(=O)C(C3)C2) + NADH + H+ + O2 => 1-Hydroxy-4-oxahomoadamantan-5-one (OC12CC3CC(C1)OC(=O)C(C3)C2) + NAD+ + H2O; catalysed by 2,5-diketocamphane 1,2-monooxygenase (EC 1.14.13.162); rule bt0071: cyclic Ketone to cyclic Ester; reference: Selifonov SA. Biochem Biophys Res Commun (1992) 186(3): 1429-36.
4. 4-Oxahomoadamantan-5-one (O=C1OC2CC3CC(C2)CC1C3) + NADH + H+ + O2 => 1-Hydroxy-4-oxahomoadamantan-5-one (OC12CC3CC(C1)OC(=O)C(C3)C2) + NAD+ + H2O; catalysed by camphor 5-monooxygenase (EC 1.14.15.1); rule bt0241: tertiary Aliphatic to tertiary Alcohol; reference: Selifonov SA. Biochem Biophys Res Commun (1992) 186(3): 1429-36.

Text map:
                          Adamantanone
              Pseudomonas putida PpG1 (ATCC 17453)
                               |
                              / \
                  camphor 5- /   \ camphor 1,2-
              monooxygenase /     \ monooxygenase
                           /       \
                          /         \
                         /           \
                        v             v
               5-Hydroxy-            4-Oxahomo-
            adamantan-2-one        adamantan-5-one
                         \           /
                          \         /
              camphor 1,2- \       / camphor 5-
              monooxygenase \     / monooxygenase
                             \   /
                              \ /
                               |
                               v
               1-Hydroxy-4-oxahomoadamantan-5-one